Sh2d1b2 (MGI:MGI:3622649)
Organism: Mus musculus
Type: Gene Ontology causal activity model

Annotated activities:
- Sh2d1b2 acts causally upstream of or within positive regulation of peptidyl-tyrosine phosphorylation [direct assay: PMID 16425036]
- Sh2d1b2 acts causally upstream of or within peptidyl-tyrosine phosphorylation (occurs in natural killer cell) [direct assay: PMID 16127454]
- Sh2d1b2 acts causally upstream of or within negative regulation of natural killer cell mediated cytotoxicity [mutant phenotype: PMID 16127454]
- Sh2d1b2 acts causally upstream of or within positive regulation of natural killer cell mediated cytotoxicity [genetic interaction: PMID 19648922, PMID 20962259]
- Sh2d1b2 acts causally upstream of or within regulation of natural killer cell activation [genetic interaction: PMID 19151721]
- Sh2d1b2 has protein binding; input Hck [physical interaction: PMID 16425036]
- Sh2d1b2 has protein binding; input Slamf7 [physical interaction: PMID 19151721]
- Sh2d1b2 has protein binding; input Fyn [physical interaction: PMID 16425036]
- Sh2d1b2 has protein binding; input Fgr [physical interaction: PMID 16425036]
- Sh2d1b2 has protein binding; input Lck [physical interaction: PMID 16425036]
- Sh2d1b2 has protein binding; input Cd244a; occurs in natural killer cell [physical interaction: PMID 16127454]
- Sh2d1b2 has protein binding; input Slamf1 [physical interaction: PMID 16425036]
- Sh2d1b2 has protein binding; input Lyn [physical interaction: PMID 16425036]
Other statements:
- Sh2d1b2 has no recorded location [no data found: GO_REF:0000015]